Schematic diagram illustrates the synergistic anti-tumor effect of the combination of mitochondrial transplantation and cisplatin
Mitochondrial transplantation sensitizes chemotherapy to inhibit tumor development by enhancing anti-tumor immunity. Shumeng Lin, et al. Cancer Biol Med. 2025 Jun 15;22(6). PMC12240198, F9

The schematic diagram illustrates the synergistic anti-tumor effect of the combination of mitochondrial transplantation and cisplatin. Mitochondrial transplantation combined with cisplatin inhibited tumor stemness by diminishing HIF-1α and reducing lactate accumulation. Mitochondrial transplantation plus cisplatin triggered the ROS-mediated mitochondrial apoptotic pathway. The combination of mitochondrial transplantation and cisplatin boosted T and NK cell-mediated anti-tumor immunity by preventing the Wnt/β-catenin pathway to inhibit tumor development. Representations shown in Figure 9 were created with figdraw.com
